Organism: Pseudomonas aeruginosa PAO1
Location: Cytoplasmic
General function: phosphorelay signal transduction system
Specific function: diguanylate cyclase activity, diguanylate cyclase activity

Protein: WspR (wspR, PA3702)